PripA-TbrcA complex facilitates macropinosome formation in D. discoideum
Organism: Dictyostelium discoideum
Type: Gene Ontology causal activity model
Gene products: DDB_G0275795, DDB_G0282575, rab5A, rab7A

Steps, upstream to downstream:
1. activity of DDB_G0275795 (part of protein-containing complex) [no data found: GO_REF:0000015]
   input: rab7A [PMID 35379834]
   occurs in: macropinosome [PMID 35379834]
   part of: phagosome maturation [PMID 35379834]
   indirectly positively regulates (+) step 2 (DDB_G0282575 GTPase activator activity) [mutant phenotype: PMID 35379834]
2. GTPase activator activity, enabled by DDB_G0282575 (part of protein-containing complex) [direct assay: PMID 35379834]
   input: rab5A [PMID 35379834]
   occurs in: macropinosome [PMID 35379834]
   part of: phagosome maturation [PMID 35379834]